MNXR134581: reaction in the MetaNetX namespace

Reaction: deisopropylatrazine (MNXM3579) + H2O (WATER) = 4-amino-6-(ethylamino)-1,3,5-triazin-2-ol (MNXM4358)
Not balanced or not checked.
EC numbers: 3.8.1.-

The same reaction in each source database:
- ModelSEED rxn03857: H2O + Deisopropylatrazine = Deisopropylhydroxyatrazine
